hsp90aa1.1 (ZFIN:ZDB-GENE-990415-94)
Organism: Danio rerio
Type: Gene Ontology causal activity model

Annotated activities:
- hsp90aa1.1 acts causally upstream of or within leukocyte migration [mutant phenotype: PMID 25810397]
- hsp90aa1.1 acts causally upstream of or within skeletal muscle myosin thick filament assembly [mutant phenotype: PMID 18256191]
- hsp90aa1.1 acts causally upstream of or within striated muscle myosin thick filament assembly [mutant phenotype: PMID 20049323]
- hsp90aa1.1 acts causally upstream of or within skeletal muscle thin filament assembly [mutant phenotype: PMID 20049323]
- hsp90aa1.1 acts causally upstream of or within sarcomerogenesis [mutant phenotype: PMID 18256191]
- hsp90aa1.1 acts causally upstream of or within skeletal myofibril assembly [mutant phenotype: PMID 18182494]
- hsp90aa1.1 acts causally upstream of or within response to metal ion [direct assay: PMID 26354112]
- hsp90aa1.1 acts causally upstream of or within myofibril assembly [mutant phenotype: PMID 17586488]
- hsp90aa1.1 has protein binding [physical interaction: PMID 17586488]
Other statements:
- hsp90aa1.1 (located in Z disc) [direct assay: PMID 18347070]